Signalling family: AVP signalling
Organism: Mus musculus
Source: CellChatDB v2

Ligand -> receptor pairs (+ joins subunits):
1. Avp -> Avpr2 (secreted signaling; KEGG: mmu04080)
2. Avp -> Avpr1a (secreted signaling; KEGG: mmu04080)
3. Avp -> Avpr1b (secreted signaling; KEGG: mmu04080)

Ligand-side genes: Avp (Vasopressin-neurophysin 2-copeptin)
Receptor genes: Avpr1a (Vasopressin V1a receptor); Avpr1b (Vasopressin V1b receptor); Avpr2 (Vasopressin V2 receptor)